Organism: Homo sapiens
Source: PhosphoSitePlus regulatory sites

Modified sites with a known effect (1):
- S250 phosphorylation: KTFLPEMsEKCEVLQ | domain dNK | function: activity, induced | note: electron transfer from complex I to ubiquinone | PMID 28137779

Protein: NDUFA10 (NADH:ubiquinone oxidoreductase subunit A10)
Protein type: EC 1.6.5.3; EC 1.6.99.3; Energy Metabolism - oxidative phosphorylation; Mitochondrial; Oxidoreductase
UniProt: O95299
